Pathway: L-valine biosynthesis
Organism: Desulfitobacterium hafniense (strain Y51)

Class: Amino-acid biosynthesis

Sub-pathway: L-valine from pyruvate
Step 2 of 4: Ketol-acid reductoisomerase (NADP(+)), gene ilvC (DSY1368), UniProt Q24XT5, EC 1.1.1.86
  (2R)-2,3-dihydroxy-3-methylbutanoate + NADP(+) = (2S)-2-acetolactate + NADPH + H(+) [RHEA:22068]
  (2R,3R)-2,3-dihydroxy-3-methylpentanoate + NADP(+) = (S)-2-ethyl-2-hydroxy-3-oxobutanoate + NADPH + H(+) [RHEA:13493]
  Cofactors: Mg(2+)
  Evidence for the pathway: by sequence model
